Pathway figure: An overview of miRNA biogenesis
Paper: MicroRNA Regulation of Cancer Stem Cells and Therapeutic Implications. Jeffrey T. DeSano, et al. AAPS J. 2009 Dec;11(4):682. PMC2782081, F1
Text mining of the figure suggests these Homo sapiens genes: DROSHA, DGCR8, DICER1, RAN

Caption: An overview of miRNA biogenesis. MiRNAs are a class of endogenous non-protein-coding RNAs that negatively regulate gene and protein expression via the RNAi pathway. Figure modified from Chen, C.Z., et al. N Engl J Med, 2005; 353(17):1768–71
